Pathway figure: Chassis engineering of E
Paper: Chassis engineering of Escherichia coli for trans‐4‐hydroxy‐l‐proline production. Xiulai Chen, et al. Microb Biotechnol. 2021 Mar;14(2):392-402. PMC7936311, Fig. 1

Caption: Chassis engineering of E. coli for enzymatic production of Hyp by combining proline 4‐hydroxylase with metabolic pathway. α‐KG, α‐ketoglutarate.
